DAPK3: pathway-derived functional interactions
Reactome functional interaction network. Organism: Homo sapiens.

- DAPK3 is acted on by [expression control] SRF.